MNXR172292: reaction in the MetaNetX namespace

Reaction: Complement component C3a + Complement component C3b = Complement component C3i
Not balanced or not checked.
Compounds:
- Complement component C3a (MNXM1099738; sabiorkM:30230)
- Complement component C3b (MNXM1100288; sabiorkM:5399)
- Complement component C3i (MNXM1099744; sabiorkM:30236)
EC numbers: 3.4.21

The same reaction in each source database:
- SABIO-RK 14428: Complement component C3i = Complement component C3b + Complement component C3a
